Ortholog: keratan sulfate 6-sulfotransferase 1
KEGG ortholog K01022
Symbol: CHST1
EC: 2.8.2.21

Pathways
- Glycosaminoglycan biosynthesis - keratan sulfate (map00533)

Functional classification
- KEGG Orthology (KO) > Brite Hierarchies > Protein families: metabolism > Glycosyltransferases
- Enzymes > 2. Transferases > 2.8  Transferring sulfur-containing groups > 2.8.2  Sulfotransferases > 2.8.2.21  keratan sulfotransferase
- Glycosyltransferases > Unclassified > Sulfotransferases

Genes in model organisms
- Homo sapiens (human): CHST1
- Mus musculus (house mouse): Chst1
- Rattus norvegicus (rat): Chst1
- Danio rerio (zebrafish): si:ch73-62b13.1, chst1

Cross-references
- GO: 0045130

References
- Fukuta M et al. Molecular cloning and characterization of human keratan sulfate Gal-6-sulfotransferase. J Biol Chem 272:32321-8 (1997) PMID:9405439
